A KEGG ortholog group

## Pathways
Viral genome structure (map03230)
Virion - Influenza virus (map03261)
Natural killer cell mediated cytotoxicity (map04650)
Influenza A (map05164)

## Networks
Influenza A virus (IAV) (nt06170)
IAV HA to ERK signaling pathway (N00744)

## Functional classification
KEGG Orthology (KO) > Brite Hierarchies > Viral protein families > Viral proteins
KEGG Orthology (KO) > Brite Hierarchies > Viral protein families > Viral fusion proteins
Viral proteins > -ssRNA viruses > Influenza virus
Viral fusion proteins > Class I fusion proteins > Orthomyxoviridae
Virus entry [br03220.html] > Viral entry protein - non-protein receptor interactions

The ortholog described above: Influenza A virus hemagglutinin
KEGG ortholog K19251
Symbol: HA

## References
Benton DJ et al. Influenza hemagglutinin membrane anchor. Proc Natl Acad Sci U S A 115:10112-10117 (2018) doi:10.1073/pnas.1810927115
Bottcher-Friebertshauser E et al. The hemagglutinin: a determinant of pathogenicity. Curr Top Microbiol Immunol 385:3-34 (2014) doi:10.1007/82_2014_384
